# betaine lipid synthase
KEGG ortholog K13621
Symbol: BTA1

Reactions catalysed
* 1,2-Diacyl-sn-glycerol + S-Adenosyl-L-methionine <=> Diacylglycerylhomoserine + 5'-Methylthioadenosine (R09072)
* Diacylglycerylhomoserine + 3 S-Adenosyl-L-methionine <=> Diacylglyceryl-N,N,N-trimethylhomoserine + 3 S-Adenosyl-L-homocysteine (R09073)

Pathways
* Glycerophospholipid metabolism (map00564)

References
* Riekhof WR et al. Annotation of genes involved in glycerolipid biosynthesis in Chlamydomonas reinhardtii: discovery of the betaine lipid synthase BTA1Cr. Eukaryot Cell 4:242-52 (2005) doi:10.1128/EC.4.2.242-252.2005
